L-tryptophan biosynthesis in Methanosarcina acetivorans (strain ATCC 35395 / DSM 2834 / JCM 12185 / C2A)

Class: Amino-acid biosynthesis

Sub-pathway: L-tryptophan from chorismate
Step 2 of 5: Anthranilate phosphoribosyltransferase, gene trpD (MA_2989), UniProt Q8TLP5, EC 2.4.2.18
  N-(5-phospho-beta-D-ribosyl)anthranilate + diphosphate = 5-phospho-alpha-D-ribose 1-diphosphate + anthranilate [RHEA:11768]
  Cofactors: Mg(2+)
  Function: Catalyzes the transfer of the phosphoribosyl group of 5-phosphorylribose-1-pyrophosphate (PRPP) to anthranilate to yield N-(5'-phosphoribosyl)-anthranilate (PRA).
  Evidence for the pathway: by sequence model
Step 3 of 5: N-(5'-phosphoribosyl)anthranilate isomerase, gene trpF (MA_2988), UniProt Q8TLP6, EC 5.3.1.24
  N-(5-phospho-beta-D-ribosyl)anthranilate = 1-(2-carboxyphenylamino)-1-deoxy-D-ribulose 5-phosphate [RHEA:21540]
  Evidence for the pathway: by sequence model
Step 5 of 5: Tryptophan synthase alpha chain, gene trpA (MA_2990), UniProt Q8TLP4, EC 4.2.1.20
  (1S,2R)-1-C-(indol-3-yl)glycerol 3-phosphate + L-serine = D-glyceraldehyde 3-phosphate + L-tryptophan + H2O [RHEA:10532]
  Function: The alpha subunit is responsible for the aldol cleavage of indoleglycerol phosphate to indole and glyceraldehyde 3-phosphate.
  Evidence for the pathway: by sequence model
Step 5 of 5: Tryptophan synthase beta chain 1, gene trpB1 (MA_2991), UniProt Q8TLP3, EC 4.2.1.20
  (1S,2R)-1-C-(indol-3-yl)glycerol 3-phosphate + L-serine = D-glyceraldehyde 3-phosphate + L-tryptophan + H2O [RHEA:10532]
  Cofactors: pyridoxal 5'-phosphate
  Function: The beta subunit is responsible for the synthesis of L-tryptophan from indole and L-serine.
Step 5 of 5: Tryptophan synthase beta chain 2, gene trpB2 (MA_3198), UniProt Q8TL44, EC 4.2.1.20
  (1S,2R)-1-C-(indol-3-yl)glycerol 3-phosphate + L-serine = D-glyceraldehyde 3-phosphate + L-tryptophan + H2O [RHEA:10532]
  Cofactors: pyridoxal 5'-phosphate
